Glycerol degradation via glycerol kinase pathway in Burkholderia pseudomallei (strain K96243)

Class: Polyol metabolism

Sub-pathway: sn-glycerol 3-phosphate from glycerol
Step 1 of 1: Glycerol kinase, gene glpK (BPSL0687), UniProt Q63X50, EC 2.7.1.30
  glycerol + ATP = sn-glycerol 3-phosphate + ADP + H(+) [RHEA:21644]
  Regulation: Inhibited by fructose 1,6-bisphosphate (FBP).
  Function: Key enzyme in the regulation of glycerol uptake and metabolism. Catalyzes the phosphorylation of glycerol to yield sn-glycerol 3-phosphate.
  Evidence for the pathway: by sequence model
